# hydroxymethylglutaryl-CoA reductase
Class: enzyme
Family: Lanosterol biosynthesis pathway
Genes: human HMGCR; mouse Hmgcr; rat Hmgcr

Ligands:
Approved drug: atorvastatin (inhibitor, competitive; pIC50 8.9; rat; PMID 11256847)
Approved drug: atorvastatin (inhibitor, competitive; pIC50 8.1; human; PMID 11349148)
Approved drug: atorvastatin (inhibitor, competitive; pKi 7.8; human; PMID 16128575)
Approved drug: cerivastatin (inhibitor, competitive; pKi 8.2; human; PMID 16128575)
Approved drug: cerivastatin (inhibitor, competitive; pIC50 8.4; rat; PMID 11256847)
Approved drug: cerivastatin (inhibitor, competitive; pIC50 8.0; human; PMID 15686906)
Approved drug: fluvastatin (inhibitor, competitive; pKi 6.6; human; PMID 16128575)
Approved drug: fluvastatin (inhibitor, competitive; pIC50 8.6; rat; PMID 8246237)
Approved drug: fluvastatin (inhibitor, competitive; pKi 7.6; human; PMID 12773150)
Approved drug: fluvastatin (inhibitor, competitive; pIC50 8.4; rat; PMID 11256847)
Approved drug: fluvastatin (inhibitor, competitive; pIC50 7.6; human; PMID 11349148)
Approved drug: fluvastatin (inhibitor, competitive; pIC50 8.6; rat; PMID 1656041)
Approved drug: fluvastatin (inhibitor, competitive; pIC50 8.5; rat; PMID 19502059)
Approved drug: lovastatin (inhibitor, competitive; pIC50 8.5; rat; PMID 8246234)
Approved drug: lovastatin (inhibitor, competitive; pIC50 8.1; rat; PMID 1656041)
Approved drug: lovastatin (inhibitor, competitive; pIC50 7.5; rat; PMID 1992138)
Approved drug: lovastatin (inhibitor, competitive; pIC50 8.0; rat)
Approved drug: lovastatin (inhibitor, competitive; pIC50 7.7; human; PMID 1597859)
Approved drug: lovastatin (inhibitor, competitive; pIC50 6.3; rat)
Approved drug: lovastatin (inhibitor, competitive; pIC50 6.8; rat)
Approved drug: lovastatin (inhibitor, competitive; pIC50 8.1; rat; PMID 2153213)
Approved drug: lovastatin (inhibitor, competitive; pIC50 7.6; mouse)
Approved drug: lovastatin (inhibitor, competitive; pIC50 7.3; human; PMID 2153213)
Approved drug: lovastatin (inhibitor, competitive; pKi 9.2; human; PMID 6933445)
Approved drug: pitavastatin (inhibitor, inhibition, selective; pKi 5.1; rat; PMID 19879766)
Approved drug: pravastatin (inhibitor, competitive; pIC50 8.2; rat; PMID 11256847)
Approved drug: pravastatin (inhibitor, competitive; pIC50 7.9; rat; PMID 18072721)
Approved drug: pravastatin (inhibitor, competitive; pEC50 8.4; rat; PMID 11392538)
Approved drug: pravastatin (inhibitor, competitive; pIC50 7.5; human; PMID 1597859)
Approved drug: pravastatin (inhibitor, competitive; pKi 7.0; human; PMID 16128575)
Approved drug: pravastatin (inhibitor, competitive; pIC50 5.9; human; PMID 11392538)
Approved drug: pravastatin (inhibitor, competitive; pIC50 8.3; rat; PMID 8246234)
Approved drug: rosuvastatin (inhibitor, competitive; pIC50 8.5; human; PMID 17574412)
Approved drug: rosuvastatin (inhibitor, competitive; pIC50 9.8; rat; PMID 11256847)
Approved drug: rosuvastatin (inhibitor, competitive; pIC50 8.3; human; PMID 11256847)
Approved drug: rosuvastatin (inhibitor, competitive; pKi 8.6; human; PMID 16128575)
Approved drug: rosuvastatin (inhibitor, competitive; pIC50 8.3; human; PMID 11349148)
Approved drug: simvastatin (inhibitor, competitive; pIC50 9.1; rat; PMID 3634830)
Approved drug: simvastatin (inhibitor, competitive; pIC50 8.6; rat; PMID 11256847)
Approved drug: simvastatin (inhibitor, competitive; pIC50 8.0; human; PMID 11349148)
Approved drug: simvastatin (inhibitor, competitive; pIC50 8.9; rat; PMID 17574412)
Approved drug: simvastatin (inhibitor, competitive; pIC50 6.8; rat; PMID 17574412)
Approved drug: simvastatin (inhibitor, competitive; pIC50 7.3; rat; PMID 17574412)
Approved drug: simvastatin (inhibitor, competitive; pIC50 7.9; human; PMID 1433193)
5-ketodihydromevinolin (inhibitor, inhibition; pIC50 9.0; rat; PMID 3656359)
BMY 22089 (inhibitor, inhibition; pIC50 7.6; rat; PMID 2231596)
BMY-21950 (inhibitor, inhibition; pIC50 7.9; rat; PMID 1992149)
DFGYVAE (inhibitor, competitive; pKi 7.3; human; PMID 20494585)
DFGYVAE (inhibitor, competitive; pIC50 6.8; human; PMID 20494585)
FPYVAE peptide [PMID: 20494585] (inhibitor, inhibition; pIC50 5.8; human; PMID 20494585)
GLPDGG peptide [PMID: 20494585] (inhibitor, inhibition; pIC50 4.7; human; PMID 20494585)
atorvastatin lactone (inhibitor, inhibition; pIC50 8.2; rat; PMID 1992137)
compound 1 [PMID: 1895299] (inhibitor, inhibition; pIC50 8.4; rat; PMID 1895299)
compound 1 [Patel et al., 1991] (inhibitor, inhibition; pIC50 8.1; human)
compound 11dd [PMID: 1656041] (inhibitor, inhibition; pIC50 6.4; rat; PMID 1656041)
compound 11ff [PMID: 1656041] (inhibitor, inhibition; pIC50 8.6; rat; PMID 1656041)
compound 11jj [PMID: 1656041] (inhibitor, inhibition; pIC50 9.3; human; PMID 1656041)
compound 11nn [PMID: 1656041] (inhibitor, inhibition; pIC50 7.3; rat; PMID 1656041)
compound 11nn [PMID: 1656041] (inhibitor, inhibition; pIC50 6.6; human; PMID 1656041)
compound 13 [PMID: 1992149] (inhibitor, inhibition; pIC50 6.3; rat; PMID 1992149)
compound 13b [PMID: 18412317] (inhibitor, inhibition; pIC50 9.3; rat; PMID 18412317)
compound 13b [PMID: 2153213] (inhibitor, inhibition; pIC50 8.5; rat; PMID 2153213)
compound 13g [PMID: 2153213] (inhibitor, inhibition; pIC50 8.6; rat; PMID 2153213)
compound 16f [PMID: 18155906] (inhibitor, inhibition; pIC50 9.0; rat; PMID 18155906)
compound 17 [PMID: 15686906] (inhibitor, inhibition; pIC50 5.7; human; PMID 15686906)
compound 17 [PMID: 3701793] (inhibitor, inhibition; pIC50 7.1; rat; PMID 3701793)
compound 18 [PMID: 1875346] (inhibitor, inhibition; pIC50 8.3; rat; PMID 1875346)
compound 18 [PMID: 8426367] (inhibitor, inhibition; pIC50 6.0; human; PMID 8426367)
compound 18t [PMID: 8246237] (inhibitor, inhibition; pIC50 8.5; rat; PMID 8246237)
compound 1a [PMID: 2153213] (inhibitor, inhibition; pIC50 9.1; human; PMID 2153213)
compound 1e [PMID: 2153213] (inhibitor, inhibition; pIC50 7.3; human; PMID 2153213)
compound 1f [PMID: 2153213] (inhibitor, inhibition; pIC50 7.0; human; PMID 2153213)
compound 2 [Dreyer et al., 1991] (inhibitor, inhibition; pKi 8.5; human)
compound 25 [PMID: 2296027] (inhibitor, inhibition; pIC50 7.5; rat; PMID 2296027)
compound 25d [PMID: 19502059] (inhibitor, inhibition; pIC50 6.8; rat; PMID 19502059)
compound 28 [PMID: 8246233] (inhibitor, inhibition; pIC50 9.0; rat; PMID 8246233)
compound 29 [PMID: 1527791] (inhibitor, inhibition; pIC50 5.8; human; PMID 1527791)
compound 29 [PMID: 15686906] (inhibitor, inhibition; pIC50 7.0; human; PMID 15686906)
compound 29 [PMID: 2296027] (inhibitor, inhibition; pIC50 6.8; rat; PMID 2296027)
compound 29f [PMID: 17560788] (inhibitor, inhibition; pIC50 9.1; rat; PMID 17560788)
compound 2c [PMID: 2153213] (inhibitor, inhibition; pIC50 9.2; human; PMID 2153213)
compound 2d [PMID: 2153213] (inhibitor, inhibition; pIC50 9.6; human; PMID 2153213)
compound 2f [PMID: 2153213] (inhibitor, inhibition; pIC50 7.7; human; PMID 2153213)
compound 2g [PMID: 2296036] (inhibitor, inhibition; pIC50 9.0; rat; PMID 2296036)
compound 2t [PMID: 2296036] (inhibitor, inhibition; pIC50 8.3; human; PMID 2296036)
compound 3 [Dreyer et al., 1991] (inhibitor, inhibition; pKi 7.8; human)
compound 33 [PMID: 17574412] (inhibitor, inhibition; pIC50 9.7; human; PMID 17574412)
compound 35 [PMID: 8246233] (inhibitor, inhibition; pIC50 8.6; rat; PMID 8246233)
compound 3h [PMID: 8246234] (inhibitor, inhibition; pIC50 9.5; rat; PMID 8246234)
compound 3j [PMID: 2231594] (inhibitor, inhibition; pIC50 8.9; rat; PMID 2231594)
compound 3k [PMID: 2231594] (inhibitor, inhibition; pIC50 8.4; rat; PMID 2231594)
compound 3q [PMID: 2231594] (inhibitor, inhibition; pIC50 8.7; rat; PMID 2231594)
compound 3u [PMID: 2231594] (inhibitor, inhibition; pIC50 8.7; rat; PMID 2231594)
compound 4 [Balasubramanian et al., 1992] (inhibitor, inhibition; pIC50 5.4; rat)
compound 41 [PMID: 17574411] (inhibitor, inhibition; pIC50 9.5; human; PMID 17574411)
compound 42 [PMID: 17574411] (inhibitor, inhibition; pIC50 8.7; human; PMID 17574411)
compound 4d [PMID: 2296036] (inhibitor, inhibition; pIC50 8.5; rat; PMID 2296036)
compound 4ff [PMID: 1656041] (inhibitor, inhibition; pIC50 8.8; human; PMID 1656041)
compound 4i [PMID: 2296036] (inhibitor, inhibition; pIC50 6.4; human; PMID 2296036)
compound 4p [PMID: 1895299] (inhibitor, inhibition; pIC50 9.3; rat; PMID 1895299)
compound 4rr [PMID: 1656041] (inhibitor, inhibition; pIC50 6.0; rat; PMID 1656041)
compound 50 [PMID: 18072721] (inhibitor, inhibition; pIC50 8.8; rat; PMID 18072721)
compound 5ab [PMID: 8246233] (inhibitor, inhibition; pIC50 9.0; rat; PMID 8246233)
compound 6a [Patil et al., 1989] (inhibitor, inhibition; pIC50 6.3; human)
compound 6v [PMID: 1895299] (inhibitor, inhibition; pIC50 8.9; rat; PMID 1895299)
compound 7 [PMID: 2909732] (inhibitor, inhibition; pIC50 8.9; rat; PMID 2909732)
compound 74 [PMID: 1656041] (inhibitor, inhibition; pIC50 9.0; rat; PMID 1656041)
compound 8b [PMID: 1992138] (inhibitor, inhibition; pIC50 7.6; rat; PMID 1992138)
compound 9 [PMID: 1992149] (inhibitor, inhibition; pIC50 8.2; rat; PMID 1992149)
compound 9 [PMID: 1992149] (inhibitor, inhibition; pIC50 8.2; human; PMID 1597859)
compound 9 [PMID: 7932551] (inhibitor, inhibition; pIC50 6.7; rat; PMID 7932551)
compound 9a [Patil et al., 1989] (inhibitor, inhibition; pIC50 5.3; human)
dalvastatin (inhibitor, inhibition; pIC50 8.5; rat; PMID 8434028)
mevastatin (inhibitor, competitive; pIC50 7.6; human; PMID 15686906)
mevastatin (inhibitor, competitive; pIC50 6.0; rat; PMID 3989819)
mevastatin (inhibitor, competitive; pIC50 8.0; rat; PMID 3973903)
mevastatin (inhibitor, competitive; pIC50 5.9; rat)
mevastatin (inhibitor, competitive; pIC50 7.6; rat; PMID 1992138)
mevastatin (inhibitor, competitive; pIC50 7.5; rat; PMID 1992137)
mevastatin (inhibitor, competitive; pIC50 7.0; rat)
mevastatin (inhibitor, competitive; pIC50 7.4; rat; PMID 19502059)
mevastatin (inhibitor, competitive; pKi 9.0; rat; PMID 3981532)
mevastatin (inhibitor, competitive; pKi 8.8; rat; PMID 3656359)
o-hydroxyatorvastatin (inhibitor, inhibition; pKd 7.6; rat; PMID 18540668)